# PtxS - Burkholderia

Organism: Burkholderia
Source: RegPrecise 3
Regulator type: Transcription factor
Regulation mode: repressor
Genomes: Burkholderia mallei ATCC 23344 (3 genes); Burkholderia xenovorans LB400 (7 genes); Burkholderia vietnamiensis G4 (7 genes); Burkholderia pseudomallei K96243 (4 genes); Burkholderia cepacia AMMD (7 genes); Burkholderia phymatum STM815 (7 genes); Burkholderia sp. 383 (7 genes); Burkholderia glumae BGR1 (4 genes)
Most common sites: AAATGGAACCGGTTCCATTC, GAATGGAACCGGTTCCATTC, ATTTGGAACCGGTTCCAAAT, CAATGGAACCGGTTCCATTT, GAATGGAACCGGTTCCATTT, CAATGGAACCGGTTCTATCT

Regulated gene orthologs, most conserved first:
- kguE (Predicted epimerase/isomerase): 8 of 8 genomes (BMA0960, Bxe_A1979, Bcep1808_1678, BPSL1574, Bamb_1655, Bphy_1254, Bcep18194_A5030, bglu_1g16220)
- kguK (2-ketogluconate kinase (EC 2.7.1.13)): 8 of 8 genomes (BMA0961, Bxe_A1980, Bcep1808_1677, BPSL1575, Bamb_1654, Bphy_1253, Bcep18194_A5029, bglu_1g16230)
- kguT (2-ketogluconate transporter): 8 of 8 genomes (BMA0962, Bxe_A1981, Bcep1808_1676, BPSL1576, Bamb_1653, Bphy_1252, Bcep18194_A5028, bglu_1g16240)
- kguD (2-ketogluconate 6-phosphate reductase (EC 1.1.1.43)): 7 of 8 genomes (Bxe_A1982, Bcep1808_1675, BPSL1577, Bamb_1652, Bphy_1251, Bcep18194_A5027, bglu_1g16250)
- gadC (Gluconate 2-dehydrogenase (EC 1.1.99.3), membrane-bound, gamma subunit): 3 of 8 genomes (Bcep1808_4793, Bamb_3645, Bcep18194_B1794)
- gadB (Gluconate 2-dehydrogenase (EC 1.1.99.3), membrane-bound flavoprotein subunit): 3 of 8 genomes (Bcep1808_4794, Bamb_3646, Bcep18194_B1793)
- gadA (Gluconate 2-dehydrogenase (EC 1.1.99.3), membrane-bound, cytochrome c subunit): 3 of 8 genomes (Bcep1808_4795, Bamb_3647, Bcep18194_B1792)
- ptxS (2-ketogluconate utilization repressor PtxS, LacI family): 2 of 8 genomes (Bxe_A1983, Bphy_1250)
- kguM (Membrane protein in 2-ketogluconate utilization locus): 2 of 8 genomes (Bxe_A1984, Bphy_1249)
- kguX (Conserved hypothetical protein): 2 of 8 genomes (Bxe_A1985, Bphy_1248)

Biological process: 2-ketogluconate utilization
Effector: 2-keto-D-gluconate
Regulator family: LacI
